Glutamate metabolism
Mus musculus, MitoCarta3.0 (Rath et al. 2021, PMID:33174596)

Parent terms: is a Amino acid metabolism

Members (7):
- Gls (glutaminase): (inner membrane)
- Gls2 (glutaminase 2 (liver, mitochondrial)): (matrix)
- Glud1 (glutamate dehydrogenase 1): (matrix)
- Got2 (glutamatic-oxaloacetic transaminase 2, mitochondrial): (inner membrane)
- Gpt2 (glutamic pyruvate transaminase (alanine aminotransferase) 2): (matrix)
- Nat8l (N-acetyltransferase 8-like): (membrane)
- Slc25a12 (solute carrier family 25 (mitochondrial carrier, Aralar), member 12): (inner membrane)
